Pathway figure: Heme Oxygenase 2 Binds Myristate to Regulate Retrovirus Assembly and TLR4 Signaling
Paper: Heme Oxygenase 2 Binds Myristate to Regulate Retrovirus Assembly and TLR4 Signaling. Yiping Zhu, et al. Cell Host Microbe. ;21(2):220-230. PMC5300893, F7
Possible Homo sapiens genes, matched automatically to the figure's text: NFKB1, IRF3, IFNB1, HMOX2, TLR4

Caption: Working model for functions of HO-2.(A) The binding of HO-2 to the N-terminal myristate of HIV-1 Gag traps the myristate moiety and prevents it from inserting into the membrane in its proper conformation, and thus inhibits HIV-1 virion production.(B) HO-2 binds to the N-terminal myristate moiety and downregulates the function of TRAM. HO-2 is induced by LPS-TLR4 signaling and acts as a negative feedback regulator of the LPSTLR4 pathway.
